Reaction: PMF [side 1] + beta-D-fucose [side 1] = PMF [side 2] + beta-D-fucose [side 2]
Mass and charge balanced. Transport between compartments.
Compounds:
- PMF (MNXM01; mnx:PMF), H, charge 1, SMILES [H+]
- beta-D-fucose (MNXM7115; chebi:27442), C6H12O5, charge 0, SMILES C[C@H]1O[C@@H](O)[C@H](O)[C@@H](O)[C@H]1O

The same reaction in each source database:
- ModelSEED: H+ [outside] + beta-D-Fucose [outside] = H+ [inside] + beta-D-Fucose [inside]

Names: Transport of fucose, extracellular; Transport of fucose; U159

Source identifiers: ModelSEED rxn13126
MetaNetX MNXR137368
